glutamate / aspartate ABC transporter

Organism: Escherichia coli K-12

Transport
L-Glutamic acid [Periplasmic Space] + Adenosine triphosphate [Cytosol] + Water [Cytosol] => Adenosine diphosphate [Cytosol] + Phosphate [Cytosol] + Hydrogen Ion [Cytosol] + L-Glutamic acid [Cytosol]; enzyme in Inner Membrane

Subunits
Glutamate/aspartate transport ATP-binding protein gltL (gltL, UniProt P0AAG3). Involved in nucleotide binding. Part of the binding-protein-dependent transport system for glutamate and aspartate. Probably responsible for energy coupling to the transport system.
Glutamate/aspartate transport system permease protein gltK (gltK, UniProt P0AER5). Part of the binding-protein-dependent transport system for aspartate/glutamate; probably responsible for the translocation of the substrate across the membrane.
Glutamate/aspartate transport system permease protein gltJ (gltJ, UniProt P0AER3). Part of the binding-protein-dependent transport system for aspartate/glutamate; probably responsible for the translocation of the substrate across the membrane.
Glutamate/aspartate periplasmic-binding protein (gltI, UniProt P37902). Part of the binding-protein-dependent transport system for glutamate and aspartate. Binds to both aspartate and glutamate.